Proposed models for the development of nutrition-dependent expression of alternative horned and hornless male morphs separated by a sharp body size threshold
Hedgehog signaling enables nutrition-responsive inhibition of an alternative morph in a polyphenic beetle. Teiya Kijimoto, et al. Proc Natl Acad Sci U S A. 2016 May 24;113(21):5982-5987. PMC4889385, F4

Proposed models for the development of nutrition-dependent expression of alternative horned and hornless male morphs separated by a sharp body size threshold. (A) Results presented here suggest that (i) the Hh signal pathway negatively regulates horn growth in low-nutrition male beetles, whereas (ii) previous work implicated the somatic sex determination gene dsx in mediating nutrition-dependent exaggeration of horns under high nutrition. (B) Combined, dsx-mediated promotion of horns in high-nutrition individuals and Hh-mediated inhibition of horns in low-nutrition individuals have the potential to transform ancestral, linear into strongly sigmoidal scaling relationships characterized by a bimodal distribution of male phenotypes and the establishment of a sharp allometric size threshold.
